iSynCJ816: cyanophycin metabolism
Organism: Synechocystis sp. PCC 6803
2 reactions and 2 genes.
The model file names no subsystems; reactions are grouped by the subsystem or pathway that their identifiers have in BiGG, VMH, KEGG or MetaCyc, so a group may be only a fragment of its pathway.

- L-Arginine + L-Aspartate + 2 ATP C10H12N5O13P3 + Cyanophycin (multi-Larginyl-poli [L--aspartic acid]) polimer (n) => 2 ADP C10H12N5O10P2 + Cyanophycin (multi-Larginyl-poli [L--aspartic acid]) polimer (n+2) + 2 H+ + 2 Phosphate in the cytosol. Cyanophycin sinthetase, encoded by cphA. MetaNetX MNXR96981.
- Cyanophycin (multi-Larginyl-poli [L--aspartic acid]) polimer (n+2) + 2 H2O => L-Arginine + L-Aspartate + Cyanophycin (multi-Larginyl-poli [L--aspartic acid]) polimer (n) in the cytosol. Cyanophycinase, encoded by SGL_RS08655. MetaNetX MNXR96980.

Genes: cphA, SGL_RS08655